Organism: Homo sapiens
Source: CORUM
Purification: pull down
Reference: PMID 26714646

Subunits (4):
- KATNA1 (katanin catalytic subunit A1): Katanin p60 ATPase-containing subunit A1
- KATNAL1 (katanin catalytic subunit A1 like 1): Katanin p60 ATPase-containing subunit A-like 1
- KATNB1 (katanin regulatory subunit B1): Katanin p80 WD40 repeat-containing subunit B1
- KATNBL1 (katanin regulatory subunit B1 like 1): KATNB1-like protein 1

Complex: KATNA1-KATNAL1-KATNB1-KATNBL1 complex
Synonyms: Katanin complex
Functions: regulation of organelle organization
